Steroid biosynthesis in Kluyveromyces lactis NRRL Y-1140
Subsystem of OptFlux repository model iOD907, a genome-scale metabolic model of Kluyveromyces lactis NRRL Y-1140. It holds 13 reactions and 9 genes.

1. R07497 C8 (Fecosterol=>Episterol)
   C04525 Fecosterol -> C15777 Episterol  (endoplasmic_reticulum)
   KEGG R07497

2. R07505 C8 (Episterol+NADP+=>5,7,24(28)-Ergostatrienol+NADPH+H+), EC 1.14.21.6
   C15777 Episterol + C00006 NADP+ -> C15778 5,7,24(28)-Ergostatrienol + C00005 NADPH + C00080 H+  (endoplasmic_reticulum)
   KEGG R07505

3. R05641 C8 (Ergosta-5,7,22,24(28)-tetraen-3beta-ol+NADPH+H+=>Ergosterol+NADP+), EC 1.3.1.71
   C00005 NADPH + C05440 Ergosta-5,7,22,24(28)-tetraen-3beta-ol + C00080 H+ -> C00006 NADP+ + C01694 Ergosterol  (endoplasmic_reticulum)
   Genes: ERG4_KLULA_KLLA0A05071g
   KEGG R05641

4. R07506 C8 (5,7,24(28)-Ergostatrienol+NADP+=>Ergosta-5,7,22,24(28)-tetraen-3beta-ol+NADPH+H+)
   C15778 5,7,24(28)-Ergostatrienol + C00006 NADP+ -> C05440 Ergosta-5,7,22,24(28)-tetraen-3beta-ol + C00005 NADPH + C00080 H+  (endoplasmic_reticulum)
   KEGG R07506

5. R03199 C3 ((S)-2,3-Epoxysqualene=>Lanosterol), EC 5.4.99.7
   C01054 (S)-2,3-Epoxysqualene -> C01724 Lanosterol  (cytoplasmic)
   Genes: ERG7_KLULA_KLLA0B10175g
   KEGG R03199

6. R05640 C3 (Lanosterol+3Oxygen+3NADPH+3H+=>4,4-Dimethyl-5alpha-cholesta-8,14,24-trien-3beta-ol+Formate+3NADP++4H2O), EC 1.14.13.70
   3 C00005 NADPH + 3 C00080 H+ + 3 C00007 Oxygen + C01724 Lanosterol -> C00058 Formate + C11455 4,4-Dimethyl-5alpha-cholesta-8,14,24-trien-3beta-ol + 4 C00001 H2O + 3 C00006 NADP+  (cytoplasmic)
   Genes: ERG11_KLULA_KLLA0E03653g
   KEGG R05640

7. R01462 C3 (Cholesterolester+H2O=>Cholesterol+Fattyacid), EC 3.1.1.13
   C00001 H2O + C02530_Cholesterol ester_C28H45O2R -> C00162_Fatty acid_CHO2R + C00187 Cholesterol  (cytoplasmic)
   Genes: YEH2_KLULA_KLLA0F15576g
   KEGG R01462

8. R07494 C3 (4alpha-Methylzymosterol-4-carboxylate+NADP+=>3-Keto-4-methylzymosterol+NADPH+H++CO2), EC 1.1.1.170
   C15808 4alpha-Methylzymosterol-4-carboxylate + C00006 NADP+ -> C00011 CO2 + C00005 NADPH + C00080 H+ + C15816 3-Keto-4-methylzymosterol  (cytoplasmic)
   Genes: ERG26_KLULA_KLLA0C18513g
   KEGG R07494

9. R05639 C3 (4,4-Dimethyl-5alpha-cholesta-8,14,24-trien-3beta-ol+NADPH+H+=>14-Demethyllanosterol+NADP+), EC 1.3.1.70
   C00005 NADPH + C00080 H+ + C11455 4,4-Dimethyl-5alpha-cholesta-8,14,24-trien-3beta-ol -> C00006 NADP+ + C05108 14-Demethyllanosterol  (cytoplasmic)
   Genes: ERG24_KLULA_KLLA0C12265g
   KEGG R05639

10. R07509 C3 (14-Demethyllanosterol+3NADPH+3H++3Oxygen=>4alpha-Methylzymosterol-4-carboxylate+3NADP++4H2O), EC 1.14.13.72
   3 C00005 NADPH + 3 C00007 Oxygen + 3 C00080 H+ + C05108 14-Demethyllanosterol -> 4 C00001 H2O + 3 C00006 NADP+ + C15808 4alpha-Methylzymosterol-4-carboxylate  (cytoplasmic)
   Genes: ERG25_KLULA_KLLA0B08085g
   KEGG R07509

11. R07496 C3 (4alpha-Methylzymosterol+3H++3O2+3NADPH=>Zymosterol+4H2O+3NADP++CO2)
   C05103 4alpha-Methylzymosterol + 3 C00005 NADPH + 3 C00007 Oxygen + 3 C00080 H+ -> C05437 Zymosterol + 4 C00001 H2O + 3 C00006 NADP+ + C00011 CO2  (cytoplasmic)
   KEGG R07496

12. R04427 C3 (S-Adenosyl-L-methionine+Zymosterol=>S-Adenosyl-L-homocysteine+Fecosterol), EC 2.1.1.41
   C05437 Zymosterol + C00019 S-Adenosyl-L-methionine -> C04525 Fecosterol + C00021 S-Adenosyl-L-homocysteine  (cytoplasmic)
   Genes: ERG6_KLLA0A01738g
   KEGG R04427

13. R07495 C3 (3-Keto-4-methylzymosterol+NADPH+H+=>4alpha-Methylzymosterol+NADP+), EC 1.1.1.270
   C00005 NADPH + C15816 3-Keto-4-methylzymosterol + C00080 H+ -> C00006 NADP+ + C05103 4alpha-Methylzymosterol  (cytoplasmic)
   Genes: ERG27_KLLA0F19756g
   KEGG R07495

Genes: ERG24_KLULA_KLLA0C12265g, YEH2_KLULA_KLLA0F15576g, ERG7_KLULA_KLLA0B10175g, ERG6_KLLA0A01738g, ERG26_KLULA_KLLA0C18513g, ERG25_KLULA_KLLA0B08085g, ERG4_KLULA_KLLA0A05071g, ERG11_KLULA_KLLA0E03653g, ERG27_KLLA0F19756g